BioModels MODEL0848342500: Hinch2004_VentricularMyocytes

Publication: PMID 15465866

This a model from the article:
A simplified local control model of calcium-induced calcium release in cardiac ventricular myocytes.
Hinch R, Greenstein JL, Tanskanen AJ, Xu L, Winslow RL. Biophys J 2004 Dec;87(6):3723-36 15465866 ,
Abstract:
Calcium (Ca2+)-induced Ca2+ release (CICR) in cardiac myocytes exhibits high gain and is graded. These properties result from local control of Ca2+ release. Existing local control models of Ca2+ release in which interactions between L-Type Ca2+ channels (LCCs) and ryanodine-sensitive Ca2+ release channels (RyRs) are simulated stochastically are able to reconstruct these properties, but only at high computational cost. Here we present a general analytical approach for deriving simplified models of local control of CICR, consisting of low-dimensional systems of coupled ordinary differential equations, from these more complex local control models in which LCC-RyR interactions are simulated stochastically. The resulting model, referred to as the coupled LCC-RyR gating model, successfully reproduces a range of experimental data, including L-Type Ca2+ current in response to voltage-clamp stimuli, inactivation of LCC current with and without Ca2+ release from the sarcoplasmic reticulum, voltage-dependence of excitation-contraction coupling gain, graded release, and the force-frequency relationship. The model does so with low computational cost.
This model was taken from the CellML repository and automatically converted to SBML.
The original model was: Hinch R, Greenstein JL, Tanskanen AJ, Xu L, Winslow RL. (2004) - version02
The original CellML model was created by:
Terkildsen, Jonna,
University of Auckland
Auckland Bioengineering Institute


Rules and equations
- d(z_1)/dt = (-(r_1 + r_5)) * z_1 + r_2 * z_2 + r_6 * z_3
- d(z_2)/dt = r_1 * z_1 - (r_2 + r_7) * z_2 + r_8 * z_4
- d(z_3)/dt = r_5 * z_1 - (r_6 + r_3) * z_3 + r_4 * z_4
- d(TRPN)/dt = I_TRPN
- d(Ca_i_intracellular_ion_concentrations)/dt = beta_CMDN * (I_LCC + I_RyR - I_SERCA + I_SR + I_NaCa - I_pCa + I_CaB + I_TRPN)
- d(Ca_SR_intracellular_ion_concentrations)/dt = V_myo_cell_geometry / V_SR * (-I_RyR + I_SERCA - I_SR)
- FVRT = F * V_membrane / (R * T)
- FVRT_Ca_membrane = 2 * FVRT
- V_membrane = {0 if time >= 0 and time <= 200; otherwise -80}
- expVL = exp((V_CaRU_Transitions - V_L) / del_VL)
- t_R = 1.17 * t_L
- alpha_p = expVL / (t_L * (expVL + 1))
- alpha_m = phi_L / t_L
- beta_poc = C_oc^2 / (t_R * (C_oc^2 + K_RyR^2))
- beta_pcc = Ca_i_CaRU_Transitions^2 / (t_R * (Ca_i_CaRU_Transitions^2 + K_RyR^2))
- beta_m = phi_R / t_R
- epsilon_pco = C_co * (expVL + a) / (tau_L * K_L * (expVL + 1))
- epsilon_pcc = Ca_i_CaRU_Transitions * (expVL + a) / (tau_L * K_L * (expVL + 1))
- epsilon_m = b * (expVL + a) / (tau_L * (b * expVL + a))
- mu_poc = (C_oc^2 + c * K_RyR^2) / (tau_R * (C_oc^2 + K_RyR^2))
- mu_pcc = (Ca_i_CaRU_Transitions^2 + c * K_RyR^2) / (tau_R * (Ca_i_CaRU_Transitions^2 + K_RyR^2))
- mu_moc = theta_R * d * (C_oc^2 + c * K_RyR^2) / (tau_R * (d * C_oc^2 + c * K_RyR^2))
- mu_mcc = theta_R * d * (Ca_i_CaRU_Transitions^2 + c * K_RyR^2) / (tau_R * (d * Ca_i_CaRU_Transitions^2 + c * K_RyR^2))
- C_cc = Ca_i_DS_Calcium_Concentrations
- C_co = (Ca_i_DS_Calcium_Concentrations + J_R / g_D * Ca_SR_DS_Calcium_Concentrations) / (1 + J_R / g_D)
- C_oc = {(Ca_i_DS_Calcium_Concentrations + J_L / g_D * Ca_o_DS_Calcium_Concentrations * FVRT_Ca_DS_Calcium_Concentrations * exp(-FVRT_Ca_DS_Calcium_Concentrations) / (1 - exp(-FVRT_Ca_DS_Calcium_Concentrations))) / (1 + J_L / g_D * FVRT_Ca_DS_Calcium_Concentrations / (1 - exp(-FVRT_Ca_DS_Calcium_Concentrations))) if abs(FVRT_Ca_DS_Calcium_Concentrations) > 1e-09; otherwise (Ca_i_DS_Calcium_Concentrations + J_L / g_D * Ca_o_DS_Calcium_Concentrations) / (1 + J_L / g_D)}
- C_oo = {(Ca_i_DS_Calcium_Concentrations + J_R / g_D * Ca_SR_DS_Calcium_Concentrations + J_L / g_D * Ca_o_DS_Calcium_Concentrations * FVRT_Ca_DS_Calcium_Concentrations * exp(-FVRT_Ca_DS_Calcium_Concentrations) / (1 - exp(-FVRT_Ca_DS_Calcium_Concentrations))) / (1 + J_R / g_D + J_L / g_D * FVRT_Ca_DS_Calcium_Concentrations / (1 - exp(-FVRT_Ca_DS_Calcium_Concentrations))) if abs(FVRT_Ca_DS_Calcium_Concentrations) > 1e-09; otherwise (Ca_i_DS_Calcium_Concentrations + J_R / g_D * Ca_SR_DS_Calcium_Concentrations + J_L / g_D * Ca_o_DS_Calcium_Concentrations) / (1 + J_R / g_D + J_L / g_D)}
- J_Rco = J_R * (Ca_SR_LCC_and_RyR_fluxes - Ca_i_LCC_and_RyR_fluxes) / (1 + J_R / g_D)
- J_Roo = {J_R * (Ca_SR_LCC_and_RyR_fluxes - Ca_i_LCC_and_RyR_fluxes + J_L / g_D * FVRT_Ca_LCC_and_RyR_fluxes / (1 - exp(-FVRT_Ca_LCC_and_RyR_fluxes)) * (Ca_SR_LCC_and_RyR_fluxes - Ca_o_LCC_and_RyR_fluxes * exp(-FVRT_Ca_LCC_and_RyR_fluxes))) / (1 + J_R / g_D + J_L / g_D * FVRT_Ca_LCC_and_RyR_fluxes / (1 - exp(-FVRT_Ca_LCC_and_RyR_fluxes))) if abs(FVRT_Ca_LCC_and_RyR_fluxes) > 1e-05; otherwise J_R * (Ca_SR_LCC_and_RyR_fluxes - Ca_i_LCC_and_RyR_fluxes + J_L / g_D * 1e-05 / (1 - exp(-1e-05)) * (Ca_SR_LCC_and_RyR_fluxes - Ca_o_LCC_and_RyR_fluxes * exp(-1e-05))) / (1 + J_R / g_D + J_L / g_D * 1e-05 / (1 - exp(-1e-05)))}
- J_Loc = {J_L * FVRT_Ca_LCC_and_RyR_fluxes / (1 - exp(-FVRT_Ca_LCC_and_RyR_fluxes)) * (Ca_o_LCC_and_RyR_fluxes * exp(-FVRT_Ca_LCC_and_RyR_fluxes) - Ca_i_LCC_and_RyR_fluxes) / (1 + J_L / g_D * FVRT_Ca_LCC_and_RyR_fluxes / (1 - exp(-FVRT_Ca_LCC_and_RyR_fluxes))) if abs(FVRT_Ca_LCC_and_RyR_fluxes) > 1e-05; otherwise J_L * 1e-05 / (1 - exp(-1e-05)) * (Ca_o_LCC_and_RyR_fluxes * exp(-1e-05) - Ca_i_LCC_and_RyR_fluxes) / (1 + J_L / g_D * 1e-05 / (1 - exp(-1e-05)))}
- J_Loo = {J_L * FVRT_Ca_LCC_and_RyR_fluxes / (1 - exp(-FVRT_Ca_LCC_and_RyR_fluxes)) * (Ca_o_LCC_and_RyR_fluxes * exp(-FVRT_Ca_LCC_and_RyR_fluxes) - Ca_i_LCC_and_RyR_fluxes + J_R / g_D * (Ca_o_LCC_and_RyR_fluxes * exp(-FVRT_Ca_LCC_and_RyR_fluxes) - Ca_SR_LCC_and_RyR_fluxes)) / (1 + J_R / g_D + J_L / g_D * FVRT_Ca_LCC_and_RyR_fluxes / (1 - exp(FVRT_Ca_LCC_and_RyR_fluxes))) if abs(FVRT_Ca_LCC_and_RyR_fluxes) > 1e-05; otherwise J_L * 1e-05 / (1 - exp(-1e-05)) * (Ca_o_LCC_and_RyR_fluxes * exp(-1e-05) - Ca_i_LCC_and_RyR_fluxes + J_R / g_D * (Ca_o_LCC_and_RyR_fluxes * exp(-1e-05) - Ca_SR_LCC_and_RyR_fluxes)) / (1 + J_R / g_D + J_L / g_D * 1e-05 / (1 - exp(-1e-05)))}
- denom = (alpha_p + alpha_m) * ((alpha_m + beta_m + beta_poc) * (beta_m + beta_pcc) + alpha_p * (beta_m + beta_poc))
- y_oc = alpha_p * beta_m * (alpha_p + alpha_m + beta_m + beta_pcc) / denom
- y_co = alpha_m * (beta_pcc * (alpha_m + beta_m + beta_poc) + beta_poc * alpha_p) / denom
- y_oo = alpha_p * (beta_poc * (alpha_p + beta_m + beta_pcc) + beta_pcc * alpha_m) / denom
- y_cc = alpha_m * beta_m * (alpha_m + alpha_p + beta_m + beta_poc) / denom
- y_ci = alpha_m / (alpha_p + alpha_m)
- y_oi = alpha_p / (alpha_p + alpha_m)
- y_ic = beta_m / (beta_pcc + beta_m)
- y_io = beta_pcc / (beta_pcc + beta_m)
- y_ii = 1 - y_oc - y_co - y_oo - y_cc - y_ci - y_ic - y_oi - y_io
- r_1 = y_oc * mu_poc + y_cc * mu_pcc
- r_2 = (alpha_p * mu_moc + alpha_m * mu_mcc) / (alpha_p + alpha_m)
- r_3 = beta_m * mu_pcc / (beta_m + beta_pcc)
- r_4 = mu_mcc
- r_5 = y_co * epsilon_pco + y_cc * epsilon_pcc
- r_6 = epsilon_m
- r_7 = alpha_m * epsilon_pcc / (alpha_p + alpha_m)
- r_8 = epsilon_m
- z_4 = 1 - z_1 - z_2 - z_3
- J_R1 = y_oo * J_Roo + J_Rco * y_co
- J_R3 = J_Rco * beta_pcc / (beta_m + beta_pcc)
- I_RyR = (z_1 * J_R1 + z_3 * J_R3) * N / V_myo_RyR_current
- J_L1 = J_Loo * y_oo + J_Loc * y_oc
- J_L2 = J_Loc * alpha_p / (alpha_p + alpha_m)
- I_LCC = (z_1 * J_L1 + z_2 * J_L2) * N / V_myo_LCC_current
- I_NaCa = g_NCX * (exp(eta * FVRT) * Na_i^3 * Ca_o_extracellular_ion_concentrations - exp((eta - 1) * FVRT) * Na_o^3 * Ca_i_intracellular_ion_concentrations) / ((Na_o^3 + K_mNa^3) * (Ca_o_extracellular_ion_concentrations + K_mCa) * (1 + k_sat * exp((eta - 1) * FVRT)))
- I_SERCA = g_SERCA * Ca_i_intracellular_ion_concentrations^2 / (K_SERCA^2 + Ca_i_intracellular_ion_concentrations^2)
- I_pCa = g_pCa * Ca_i_intracellular_ion_concentrations / (K_mpCa + Ca_i_intracellular_ion_concentrations)
- E_Ca = R * T / (2 * F) * ln(Ca_o_extracellular_ion_concentrations / Ca_i_intracellular_ion_concentrations)
- I_CaB = g_CaB * (E_Ca - V_membrane)
- I_SR = g_SRl * (Ca_SR_intracellular_ion_concentrations - Ca_i_intracellular_ion_concentrations)
- I_TRPN = k_m_TRPN * (B_TRPN - TRPN) - k_p_TRPN * TRPN * Ca_i_intracellular_ion_concentrations
- beta_CMDN = (1 + k_CMDN * B_CMDN / (k_CMDN + Ca_i_intracellular_ion_concentrations)^2)^(-1)
- CaSR_plot = Ca_SR_intracellular_ion_concentrations * V_SR / V_myo_cell_geometry

Parameters
V_myo_cell_geometry (V_myo) = 25840 um3; V_SR = 2098 um3; A_cap = 15340 um2; R = 8314.5 mJ per mole K; T = 295 kelvin; F = 96487 C per mole; g_D = 0.065 um3 per ms; J_R = 0.02 um3 per ms; J_L = 0.000913 um3 per ms; N = 50000; V_CaRU_Transitions (V) mV; Ca_i_CaRU_Transitions (Ca_i) mM
V_L = -2 mV; del_VL = 7 mV; phi_L = 2.35; t_L = 1 ms; tau_L = 650 ms; tau_R = 2.43 ms; phi_R = 0.05; theta_R = 0.012; K_RyR = 0.041 mM; K_L = 0.00022 mM; a = 0.0625; b = 14
c = 0.01; d = 100; Ca_i_DS_Calcium_Concentrations (Ca_i) mM; Ca_SR_DS_Calcium_Concentrations (Ca_SR) mM; Ca_o_DS_Calcium_Concentrations (Ca_o) mM; FVRT_Ca_DS_Calcium_Concentrations (FVRT_Ca); Ca_i_LCC_and_RyR_fluxes (Ca_i) mM; Ca_SR_LCC_and_RyR_fluxes (Ca_SR) mM; Ca_o_LCC_and_RyR_fluxes (Ca_o) mM; FVRT_Ca_LCC_and_RyR_fluxes (FVRT_Ca); z_1 = 0.98859; z_2 = 0.0087302
z_3 = 0.0026566; time_CaRU_reduced_states (time) ms; V_myo_RyR_current (V_myo) um3; V_myo_LCC_current (V_myo) um3; K_mNa = 87.5 mM; K_mCa = 1.38 mM; eta = 0.35; k_sat = 0.1; g_NCX = 0.0385 mM per ms; g_SERCA = 0.00045 mM per ms; K_SERCA = 0.0005 mM; g_pCa = 3.5e-06 mM per ms
K_mpCa = 0.0005 mM; g_CaB = 2.6875e-08 mM per mV ms; g_SRl = 1.8951e-05 per ms; k_m_TRPN = 0.04 per ms; k_p_TRPN = 40 per mM ms; B_TRPN = 0.07 mM; k_CMDN = 0.002382 mM; B_CMDN = 0.05 mM; Na_i = 10 mM; Ca_i_intracellular_ion_concentrations (Ca_i) = 0.0001 mM; Ca_SR_intracellular_ion_concentrations (Ca_SR) = 0.7 mM; TRPN = 0.0636364 mM
Na_o = 140 mM; Ca_o_extracellular_ion_concentrations (Ca_o) = 1 mM